A KEGG ortholog group

## Functional classification
  KEGG Orthology (KO) > Brite Hierarchies > Protein families: genetic information processing > Translation factors
  Translation factors > Eukaryotic type > Initiation factors > eIF-2D

The ortholog described above: translation initiation factor 2D
KEGG ortholog K15027
Symbol: EIF2D

## Genes in model organisms
  Homo sapiens (human): EIF2D
  Mus musculus (house mouse): Eif2d
  Drosophila melanogaster (fruit fly): eIF2D
  Caenorhabditis elegans (nematode): eif-2D
  Saccharomyces cerevisiae (budding yeast): TMA64
  Arabidopsis thaliana (thale cress): AT1G71350
  Rattus norvegicus (rat): Eif2d
  Danio rerio (zebrafish): eif2d
  Oryza sativa japonica (Japanese rice): 4329675

## Cross-references
  GO: 0003743

## References
  Dmitriev SE et al. GTP-independent tRNA delivery to the ribosomal P-site by a novel eukaryotic translation factor. J Biol Chem 285:26779-87 (2010) PMID:20566627
